Analysis of SA and JA pathway genes during infection process
Plasticity of Phymatotrichopsis omnivora infection strategies is dependent on host and nonhost plant responses. Prasanna Kankanala, et al. Plant Cell Environ. 2020 Apr;43(4):1084-1101. PMC7154777, F5

Analysis of SA and JA pathway genes during infection process. (a–c)Biological networks generated in cytoscape 3.6.1. Red lines indicate downregulated genes, and blue lines indicate upregulated genes. The thickness of the lines corresponds to the degree of differential expression. The nodes indicate the time points used for comparison. These networks were generated by selecting for respective pathway genes from the networks in Figure –. (a) Network of differentially expressed SA‐dependent pathway genes in Arabidopsis thaliana at different infection time points compared with control. (b) Network of differentially expressed JAZ genes in A. thaliana at different infection time points. (c) Network of differentially expressed genes in SA‐dependent pathway in Medicago truncatula at different infection time points compared with control. (d) RT‐qPCRs of A. thaliana SA—defense signalling pathway genes, NDR1, SAG101, PAD4, PR1 like, and EDS5 at 5 days post infection. Comparison of means was done using Student's t‐test.*p < .05, **p < .01, ***p < .01, ****p < .0001. (e) Flow chart mapping the PTI and ETI responses in A. thaliana. ETI, effector triggered immunity; JA, jasmonic acid; PTI, pathogen‐associated molecular patterns‐triggered immunity; SA, salicylic acid
